Microenvironment That Regulates Vascular Wall Stem/Progenitor Cells in Vascular Injury and Repair
The Microenvironment That Regulates Vascular Wall Stem/Progenitor Cells in Vascular Injury and Repair. Ying Ma, et al. Biomed Res Int. 2022;2022:9377965. PMC9357805, F2

Multiple signaling pathways are involved in the migration of VW-S/PCs. Under physiological conditions, VW-S/PCs reside in the microenvironment “stem cell niche.” In vascular diseases, inflammatory factors, cytokines, and chemokines are released by activated VW-S/PCs. IL-10 affects intracellular expression of related genes through JAK-STAT pathway, and SOCS is a specific inhibitor of the pathway. Vascular Sca-1+ cell migration can be induced by SMC-derived chemokine CCR2 and CXCR2 through the CCR2/Rac1/P38 and CXCR2/Rac1/P38 signaling pathways. Extracellular matrix (ECM) induces phenotypic transformation and cytoskeletal changes and affects the intracellular pH balance, providing a potential target for vascular diseases.

Candidate Homo sapiens genes, from OCR of the figure and alias matching: STAT3, TNF, IK, VAV2, CXCR2, CDC42, RAC1, CCR2
Candidate Mus musculus genes, from OCR of the figure and alias matching: Stat3, Tnf, Ik, Vav2, Cxcr2, Cdc42, Rac1, Ccr2
